# TetR/AcrR family transcriptional regulator, transcriptional repressor of bet genes
KEGG ortholog K02167
Symbol: betI

## Functional classification
* KEGG Orthology (KO) > Brite Hierarchies > Protein families: genetic information processing > Transcription factors
* Transcription factors > Prokaryotic type > Helix-turn-helix > TetR/AcrR family

## Genes in model organisms
* Escherichia coli K-12 MG1655: betI
* Pseudomonas aeruginosa PAO1: betI

## Cross-references
* COG: COG1309

## References
* Lamark T et al. The complex bet promoters of Escherichia coli: regulation by oxygen (ArcA), choline (BetI), and osmotic stress. J Bacteriol 178:1655-62 (1996) PMID:8626294
* Rkenes TP et al. DNA-binding properties of the BetI repressor protein of Escherichia coli: the inducer choline stimulates BetI-DNA complex formation. J Bacteriol 178:1663-70 (1996) PMID:8626295
